Organism: Homo sapiens

Regulation collected from pathway and interaction resources:
1. SIRT2 (NAD-dependent protein deacetylase sirtuin-2) activates [this gene product] [SIGNOR; PMID 24786789]
2. Deacetylation at Lys100 by SIRT2 [SIGNOR; PMID 24786789]
3. Binding partners, no direction known: BPGM [HINT, HuRI, IntAct; PMID 33961781, 32296183]

Intercellular roles and location: intracellular

Target: PGAM2
Identifier: P15259
Protein name: Phosphoglycerate mutase 2